Enzyme: FCGR3A
Organism: Homo sapiens
Modification: phosphorylation
Protein name: Low affinity immunoglobulin gamma Fc region receptor III-A

Substrates and sites (the sources may list a subunit or partner of the modifying enzyme):
- LCK: Tyr394 [HPRD, KEA, PhosphoSite, phosphoELM; PMID 15144186, 18578522, 8258691, 8405050, 8945479, 15592455, 15659558, 89123626]